peptide-L-aspartate,2-oxoglutarate:oxygen oxidoreductase (3-hydroxylating)
KEGG reaction R04073

Equation
Peptide L-aspartate + 2-Oxoglutarate + Oxygen <=> Peptide 3-hydroxy-L-aspartate + Succinate + CO2

Compounds
  Oxygen (C00007, O2)
  CO2 (C00011, CO2)
  2-Oxoglutarate (C00026, C5H6O5)
  Succinate (C00042, C4H6O4)
  Peptide L-aspartate (C02871, C5H6N2O4R2)
  Peptide 3-hydroxy-L-aspartate (C03957, C5H6N2O5R2)

Substrate-product pairs
  Peptide L-aspartate / Peptide 3-hydroxy-L-aspartate (RC01068)

Enzymes
  peptide-aspartate beta-dioxygenase (EC 1.14.11.16)

Cross-references
  RHEA: 11511
